Arpc5 (MGI:MGI:1915021)
GO-CAM causal activity model. Organism: Mus musculus.

Other statements:
- Arpc5 (located in lamellipodium) [direct assay: PMID 15294161]
- Arpc5 (part of Arp2/3 protein complex) [author statement supported by traceable reference: PMID 12473693]